Causal activity model. Organism: Mus musculus.

1. activity of Mtfp1 [mutant phenotype: PMID 38123539]
   is causally upstream of or within step 2 (cellular respiration) [mutant phenotype: PMID 38123539]

2. cellular respiration
   occurs in: mitochondrion [PMID 38123539]

3. activity of Mtfp1 [mutant phenotype: PMID 38123539]
   is causally upstream of or within step 4 (metabolic process) [mutant phenotype: PMID 38123539]

4. metabolic process
   occurs in: liver [PMID 38123539]

5. activity of Mtfp1 [mutant phenotype: PMID 38123539]
   is causally upstream of or within regulation of oxidative phosphorylation [mutant phenotype: PMID 38123539]

6. activity of Mtfp1 [mutant phenotype: PMID 38123539]
   is causally upstream of or within step 7 (positive regulation of mitochondrial membrane permeability) [mutant phenotype: PMID 38123539]

7. positive regulation of mitochondrial membrane permeability
   occurs in: mitochondrion [PMID 38123539]

8. activity of Mtfp1 [mutant phenotype: PMID 38123539]
   is causally upstream of or within step 9 (response to wounding) [mutant phenotype: PMID 38123539]

9. response to wounding
   occurs in: liver [PMID 38123539]

Gene products: Mtfp1

Model: Mtfp1 mouse PMID:38123539